Pathway: tRNA-queuosine biosynthesis
Organism: Stenotrophomonas maltophilia (strain R551-3)

Class: tRNA modification

Member: S-adenosylmethionine:tRNA ribosyltransferase-isomerase, gene queA (Smal_1614), UniProt B4SSS0, EC 2.4.99.17
  7-aminomethyl-7-carbaguanosine(34) in tRNA + S-adenosyl-L-methionine = epoxyqueuosine(34) in tRNA + adenine + L-methionine + 2 H(+) [RHEA:32155]
  Location: Cytoplasm
  Evidence for the pathway: by sequence model
Member: NADPH-dependent 7-cyano-7-deazaguanine reductase, gene queF (Smal_3687), UniProt B4SLB7, EC 1.7.1.13
  7-aminomethyl-7-carbaguanine + 2 NADP(+) = 7-cyano-7-carbaguanine + 2 NADPH + 3 H(+) [RHEA:13409]
  Location: Cytoplasm
  Function: Catalyzes the NADPH-dependent reduction of 7-cyano-7-deazaguanine (preQ0) to 7-aminomethyl-7-deazaguanine (preQ1).
  Evidence for the pathway: by sequence model
Member: Queuine tRNA-ribosyltransferase, gene tgt (Smal_1615), UniProt B4SSS1, EC 2.4.2.29
  7-aminomethyl-7-carbaguanine + guanosine(34) in tRNA = 7-aminomethyl-7-carbaguanosine(34) in tRNA + guanine [RHEA:24104]
  Cofactors: Zn(2+)
  Evidence for the pathway: by sequence model
